Hedgehog signaling pathway, a morphogenic signaling pathway important in embryogenesis, tissue differentiation, cell growth and development
Hedgehog Signaling in Human Medullary Thyroid Carcinoma: A Novel Signaling Pathway. Brittany Bohinc, et al. Thyroid. 2013 Sep;23(9):1119-1126. PMC3770247, F1

Hedgehog signaling pathway, a morphogenic signaling pathway important in embryogenesis, tissue differentiation, cell growth and development. In adults, it is upregulated in certain injured tissues and in certain types of cancer. The Sonic Hedgehog ligand (i.e., Shh) binds to its receptor, Patched (Ptc), which, in turn, derepresses Smoothened (Smo), another transmembrane receptor in a chronically inactive state. Activation of Smo drives downstream Hh signaling, causing nuclear accumulation of Glioma-associated factors 1, 2, and 3 (Gli1, Gli2, Gli3) and transcription of Hh target genes. Illustration by Steve Choi, MD.

Automatic matches of the figure's words to Homo sapiens gene names (unchecked): SHH, SMO, CSK
